6,7-dimethyl-8-ribityllumazine synthase (RIB4, UniProt P50861)

Organism: Saccharomyces cerevisiae S288C
EC: 2.5.1.78

Reactions catalysed
1-Deoxy-L-glycero-tetrulose 4-phosphate + 5-Amino-6-ribitylamino uracil => 6,7-dimethyl-8-(D-ribityl)lumazine

Function
Catalyzes the formation of 6,7-dimethyl-8-ribityllumazine by condensation of 5-amino-6-(D-ribitylamino)uracil with 3,4-dihydroxy-2-butanone 4-phosphate. This is the penultimate step in the biosynthesis of riboflavin.